oleate β-oxidation (reductase-dependent, yeast)

Source: MetaCyc pathway diagram

Identifier: PWY-7307

Processes:
1. (3E,5Z)-tetradeca-3,5-dienoyl-CoA => (2E,4E)-tetradeca-2,4-dienoyl-CoA
   catalysed by: Δ3,5-Δ2,4-dienoyl-CoA isomerase [peroxisome]
2. H+ + (2E,4E)-tetradeca-2,4-dienoyl-CoA + NADPH => (3E)-tetradec-3-enoyl-CoA + NADP+
   catalysed by: 2,4-dienoyl-CoA reductase
3. (3E)-tetradec-3-enoyl-CoA => 2E)-tetradec-2-enoyl-CoA
   catalysed by: Δ3-Δ2 -enoyl-CoA isomerase
